MNXR144042: RXN-7064.c

Reaction: UDP (MNXM1102128) + curcumin 4'-O-beta-D-gentiobioside (MNXM11211) + H(+) (MNXM1) = UDP-alpha-D-glucose (MNXM1364019) + Curcumin monoglucoside (MNXM5106)
Mass and charge balanced.
Compounds:
- UDP (MNXM1102128; chebi:58223), C9H11N2O12P2, charge -3, SMILES O=C1C=CN([C@@H]2O[C@H](COP(=O)([O-])OP(=O)([O-])[O-])[C@@H](O)[C@H]2O)C(=O)N1
- curcumin 4'-O-beta-D-gentiobioside (MNXM11211; metacycM:CPD-6624), C33H40O16, charge 0, SMILES COC1=CC(/C=C/C(=O)/C=C(O)/C=C/C2=CC(OC)=C(O)C=C2)=CC=C1O[C@@H]1O[C@H](CO[C@@H]2O[C@H](CO)[C@@H](O)[C@H](O)[C@H]2O)[C@@H](O)[C@H](O)[C@H]1O
- H(+) (MNXM1; mnx:PROTON), H, charge 1, SMILES [H+]
- UDP-alpha-D-glucose (MNXM1364019; chebi:58885), C15H22N2O17P2, charge -2, SMILES O=C1C=CN([C@@H]2O[C@H](COP(=O)([O-])OP(=O)([O-])O[C@H]3O[C@H](CO)[C@@H](O)[C@H](O)[C@H]3O)[C@@H](O)[C@H]2O)C(=O)N1
- Curcumin monoglucoside (MNXM5106; chebi:81314), C27H30O11, charge 0, SMILES COC1=C(O)C=CC(/C=C/C(O)=C/C(=O)/C=C/C2=CC(OC)=C(O[C@@H]3O[C@H](CO)[C@@H](O)[C@H](O)[C@H]3O)C=C2)=C1
EC numbers: 2.4.1; 2.4.1.-

The same reaction in each source database:
- MetaCyc RXN-7064: UDP-alpha-D-glucose + curcumin monoglucoside => H+ + curcumin 4'-O-beta-D-gentiobioside + UDP
- ModelSEED rxn24232 (RXN-7064.c): Curcumin monoglucoside + UDP-GLUCOSE = UDP + curcumin 4'-O-beta-D-gentiobioside
- ModelSEED rxn37277 (RXN-7064.c.metaexp.CPD-12575): UDP-glucose + Curcumin monoglucoside = UDP + curcumin 4'-O-beta-D-gentiobioside
